Ligand: compound 35 [PMID: 23916259]
Type: synthetic organic

Targets:
Microtubule associated serine/threonine kinase 3 [MAST3] (inhibitor, inhibition; pIC50 6.6; human; PMID 23916259)
mitogen-activated protein kinase 8 [MAPK8] (inhibitor, inhibition; pIC50 7.0; human; PMID 23916259)